Breast carcinomas expressing a wild-type TP53 protein
Organism: Homo sapiens
Source: UniProt tissue, tissue

Members (2):
1. PPP1R13B, TP53BP2